Organism: Homo sapiens

Complexes listed under this subunit:
1. [this subunit] x2 [PDB; PDB:7u4i, PDB:7l8r, PDB:7u4n, PDB:7u4l]

Subunit: GPX4